# oxalate oxidoreductase subunit alpha
KEGG ortholog K19070
Symbol: oorA
EC: 1.2.7.10

[Functional classification]
- KEGG Orthology (KO) > Not Included in Pathway or Brite > Unclassified: metabolism > Enzymes with EC numbers
- Enzymes > 1. Oxidoreductases > 1.2  Acting on the aldehyde or oxo group of donors > 1.2.7  With an iron-sulfur protein as acceptor > 1.2.7.10  oxalate oxidoreductase

[Cross-references]
- COG: COG0674

[References]
- Pierce E et al. Identification and characterization of oxalate oxidoreductase, a novel thiamine pyrophosphate-dependent 2-oxoacid oxidoreductase that enables anaerobic growth on oxalate. J Biol Chem 285:40515-24 (2010) doi:10.1074/jbc.M110.155739
